E3_SKP1-LIKE_FAMILY
Arabidopsis thaliana, PlantGSEA

E3 - SKP1-like family

Collection: other

Genes (21):
AT5G42190 MEO SK10 SK11 SK12 SK13 SK14 SK15 SK16 SK18 SK19 SK20 SK21 SK3 SK4 SK5 SK6 SK7 SK8 SK9 SKP1
